Kinetic measurements of one enzymatic reaction
Pinus taeda: abietadienol hydroxylase (EC 1.14.14.145), CYP720B1 (Q50EK6). Source: Loblolly pine abietadienol/abietadienal oxidase PtAO (CYP720B1) is a multifunctional, multisubstrate cytochrome P450 monooxygenase (PMID 15911762).
  - forward direction; tissue sapling; rate law Michaelis-Menten; recombinant; pH 7.6, 30 °C; concentration(unknown compound) 0.1 mg/ml, Km(Abietadienol) 8e-07 ± 3e-07 M, concentration(NADPH) 0.0001 M, Vmax 1.283e-09 ± 6.667e-11 mol s^-1 g^-1, concentration(Abietadienol) 1.8e-07 to 3.6e-05 M

Reaction: H+ + NADPH + O2 + Abietadienol <-> 2 H2O + NADP+ + Abietadienal (SABIO-RK)
Pathways: Biosynthesis of secondary metabolites; Diterpenoid biosynthesis; Metabolic pathways
KEGG Reaction: R06354
Rhea Reaction: 26223
MetaCyc Reaction: RXN-12799